Organism: Homo sapiens

Regulation collected from pathway and interaction resources:
BUB1 (Mitotic checkpoint serine/threonine-protein kinase BUB1) acts on [this gene product] [DIP, HPRD, PhosphoPoint, SPIKE; PMID 12419313, 16189514]
BUB1B (Mitotic checkpoint serine/threonine-protein kinase BUB1 beta) acts on [this gene product] [DIP, HPRD, PhosphoPoint, SPIKE; PMID 12419313, 16189514]
E2F4 (Transcription factor E2F4) regulates transcription of [this gene product] [HTRIdb; PMID 17531812]
FOXP3 (Forkhead box protein P3) regulates transcription of [this gene product] [HTRIdb; PMID 20554955]
Binding partners, no direction known: AP4E1 [HINT, HPRD, Lit-BM-17; PMID 11409905, 26496610, 32073997, 33961781, 10436028]; AP4M1 [HINT, Lit-BM-17; PMID 10436028, 33961781]; TEPSIN [HINT, HuRI, IntAct; PMID 32073997, 33961781, 32296183]; ZNF576 [HuRI, IntAct; PMID 25416956, 31515488, 32296183]

Intercellular roles and location: intracellular

Target: AP4B1
Identifier: Q9Y6B7
Protein name: AP-4 complex subunit beta-1